Compound: Acyl1-monogalactosyl-diacylglycerol
KEGG compound C06038
Also called: Acylmono-beta-D-galactosyldiacylglycerol; acyl1->6Gal-beta1->3acyl2Gro; acyl1->6Galbeta1->3acyl2Gro; 1,2-Diacyl-3-O-(acyl(1->6)-O-beta-D-galactosyl)-sn-glycerol

Properties
* Formula: C12H15O11R3

Reactions
* 2 1,2-Diacyl-3-beta-D-galactosyl-sn-glycerol <=> 2-Acyl-3-O-(beta-D-galactosyl)-sn-glycerol + Acyl1-monogalactosyl-diacylglycerol (R04474, EC 2.3.1.134)

Pathways
* Glycerolipid metabolism (map00561)

Classification
* Lipids > GL  Glycerolipids > GL05 Glycosyldiradylglycerols > GL0501 Glycosyldiacylglycerols

Comment
* Generic compound in reaction hierarchy

Cross-references
* PubChem: 8310
